Predicted human protein complexes, hu.MAP 2.0, confidence level 3 of 5 (1 is the highest)

Complex 03948: PABPC1L, HNRNPDL, PAIP1
Complex 03955: BAK1, MCL1, BBC3
Complex 03959: ACOT8, PML
Complex 03972: TSKU, UXS1
Complex 03993: IER3IP1, WASHC2C, WASHC3, MGAT4A, HSBP1
Complex 04010: MICALL1, SH3KBP1, CD2AP, STAP1, RTKN2, MDC1
Complex 04015: ZKSCAN3, ZSCAN20, ZNF174, ZNF197
Complex 04037: BPNT1, PPIH, ATIC, PGLS
Complex 04048: BMAL2, NPAS2, OLFM1
Complex 04049: UBE2V1, BPNT1, PPIH, ATIC, PGLS
Complex 04062: TSGA10IP, NAA16
Complex 04075: GOLGA7B, ZDHHC5, SUN2
Complex 04090: WDR37, PACS1
Complex 04121: DDX31, RBM34, NOP16, PUM3, RRP8
Complex 04123: SUPT20H, TERF2IP, TADA2B, SUPT7L, SUPT3H, TADA1, TAF5L, TERF2, TAF6L, SGF29, TADA3
Complex 04128: NDUFAB1, LYRM2
Complex 04137: ZNF254, ZNF761, TRIM44, DACH1
Complex 04159: HMG20B, PHF21A, HMG20A, KDM1A, RCOR1, BMP10, RCOR3, GSE1
Complex 04164: KANSL1, PHF20
Complex 04173: MLXIP, MLX
Complex 04174: KIAA1549, ATP2B4, LGALS8, PTPRJ, ITGA1
Complex 04190: TNKS2, ZNRD2, TNKS
Complex 04199: MYBBP1A, NAT10, DDX18, CEBPZ, NOP56, GNL3
Complex 04204: ACTN1, MYH7B, ACTN4, TPM1, TPM4, TPM3, MYH6, TPM2
Complex 04214: WDR45, ATG2B, LHX6
Complex 04217: RNF220, ZC4H2
Complex 04230: ALDOC, RAE1
Complex 04232: ZNF264, ZNF805
Complex 04238: COL4A6, COL4A5, COL4A2, COL4A1, PLOD1
Complex 04241: PENK, TPT1
Complex 04251: ARL14EP, SETDB2
Complex 04258: LILRA1, LILRB3
Complex 04264: KLHL7, MSRB3
Complex 04275: GLOD4, ACO1, DUT
Complex 04282: BCL11A, ZNF521, ZNF423, MBD3L1, BEND7, MTA1
Complex 04314: RIPPLY1, RIPPLY2, TLE2
Complex 04319: TXNDC17, UBQLN2, ACSF3, IDH1, IDH2, AK2
Complex 04320: GAPDHS, GAPDH
Complex 04330: SRP68, SRP14, SRP72, SRP9
Complex 04337: KHSRP, CRYZ, TIA1